# H3BKL3
Organism: Mus musculus

Ligands in cell-cell communication lists:
- Adm (Pro-adrenomedullin): listed by OmniPath ligrecextra; stimulation; PMID 16111673, 34789875, 15823563
- Cort (Cortistatin): listed by OmniPath ligrecextra; stimulation; PMID 34789875, 34789874, 12915402, 16111673
- Penk (Proenkephalin-A): listed by OmniPath ligrecextra; stimulation; PMID 15163697, 11850634, 23396314, 37591889